Automatic matches of the figure's words to Homo sapiens gene names (unchecked): LIG3, NEIL2, NEIL3, MAG, MBD4, MPO, TDG, PCNA, POLE, LIG1, FEN1

Caption: Visualization of the GSEA-enriched genes from the leading-edge subset of the base excision repair pathway in CPT-CEF-treated colon cancer cells. The pathway was extracted from the KEGG database, and the GSEA-enriched genes obtained from the data set were highlighted in red. The underexpression of these genes is predicted to have an impact in the downstream signaling involved during base excision repair.
Paper: Nanoparticle-Encapsulated Camptothecin: Epigenetic Modulation in DNA Repair Mechanisms in Colon Cancer Cells. Aisha Farhana, et al. Molecules. 2021 Sep;26(17):5414. PMC8434408, F3
Pathway figure: Nanoparticle-Encapsulated Camptothecin: Epigenetic Modulation in DNA Repair Mechanisms in Colon Cancer Cells
